The Ephemerovirus Viroporin (EVVP) Family (TC 1.A.95)

Transporter Classification Database family. Class 1: Channels/Pores; subclass 1.A: α-Type Channels. Superfamily: Phospholemman/SIMP/Viroporin (PSV) Superfamily.

Koolpinyah virus (KOOLV) isolated from healthy Australian cattle and Yata virus (YATV) isolated from a pool of Mansonia uniformis mosquitoes in the Central African Republic are related antigenically to kotonkon virus, an ephemerovirus that has caused an ephemeral fever-like illness in cattle in Nigeria. The complete genome sequences of KOOLV (16,133 nt) and YATV (14,479 nt) revealed complex genome organisations, with multiple genes, including a viroporin (α1) gene, between the G and L genes as is characteristic of ephemeroviruses (Blasdell et al. 2014). The 10.5-kDa α1 protein of bovine ephemerovirus is expressed in infected cells and has the properties of a viroporin (Joubert et al. 2014). Expression of a BEFV α1-maltose binding protein (MBP) fusion protein in Escherichia coli was observed to inhibit cell growth and increase membrane permeability to hygromycin B. Increased membrane permeability was also observed in BEFV-infected mammalian cells (but not cells infected with an α1-deficient BEFV strain) and in cells expressing a BEFV α1-green fluorescent protein (GFP) fusion protein, which was shown by confocal microscopy to localize to the Golgi complex. The full-length α1 interacts specifically with importin β1 and importin 7 but not with importin α3. These data suggest that, in addition to its function as a viroporin, BEFV α1 may modulate components of nuclear trafficking pathways (Joubert et al. 2014).